EC 5.5.1.8: (+)-bornyl diphosphate synthase (BRENDA)
Reaction: geranyl diphosphate = (+)-bornyl diphosphate
Class: Isomerases > Intramolecular lyases > Intramolecular lyases (only sub-subclass identified to date)
Synonyms: (+)-bornyl diphosphate synthase, (+)-Bornylpyrophosphate cyclase, (+)-BPP cyclase, (-)-BPP cyclase, (di)terpene synthase, bornyl pyrophosphate synthase, bornyl pyrophosphate synthetase, BPPS, BPS, Geranyl pyrophosphate:(+)-bornyl pyrophosphate cyclase, Geranyl pyrophosphate:(-)-bornyl pyrophosphate cyclase, geranyl-diphosphate cyclase, Synthetase, bornyl pyrophosphate
BRENDA pathways: camphor biosynthesis
KEGG pathways: Biosynthesis of secondary metabolites; Monoterpenoid biosynthesis
MetaCyc pathways: (+)-camphor biosynthesis; (-)-camphor biosynthesis; bornyl diphosphate biosynthesis

Protein:
- Salvia officinalis, Tanacetum vulgare, Conocephalum conicum [Lanznaster 1991, Wheeler 1990, Cane 1982, Croteau 1985a, Croteau 1985b, Croteau 1979, Croteau 1993, Croteau 1981, Croteau 1985c, Wheeler 1986, Croteau 1986a, Croteau 1986b, Croteau 1986c, Wheeler 1987, Gershenzon 1987, Adam 1998, Wheeler 1988, Karp 2007, Zhou 2011]
- A0A185NWC6; Lavandula angustifolia [Despinasse 2017]
- A0A2H4RGI6 (Aztec sweet herb); Phyla dulcis [Hurd 2017]
- O81192; Salvia officinalis [Wise 1998, Whittington 2002, Weitman 2010, Schmiderer 2010, O'Brien 2018]

Reaction and mechanism:
- geranyl diphosphate = (+)-bornyl diphosphate (both steps of the coupled isomerization-cyclization sequence are initiated by ionization of an allylic diphosphate); Salvia officinalis [Croteau 1986c]
- geranyl diphosphate = (+)-bornyl diphosphate (geranyl diphosphate is first stereospecifically isomerized to linalyl diphosphate which, following rotation about C-2-B-3 to the cisoid conformer, cyclizes from the anti-endo configuration. Neryl diphosphate cyclizes either directly or via the linalyl intermediate without the attendant rotation); Salvia officinalis, Tanacetum vulgare [Croteau 1985c]
- geranyl diphosphate = (+)-bornyl diphosphate (linalyl diphosphate is an intermediate); Salvia officinalis, Tanacetum vulgare [Croteau 1985b]
- geranyl diphosphate = (+)-bornyl diphosphate (mechanism); Salvia officinalis, Tanacetum vulgare [Wheeler 1990, Croteau 1985a, Croteau 1985b, Croteau 1979, Croteau 1985c]
- geranyl diphosphate = (+)-bornyl diphosphate (reaction mechanism, overview); Salvia officinalis [Zhou 2011]
- geranyl diphosphate = (+)-bornyl diphosphate (solely the diphosphate ester oxygen of geranyl diphosphate is involved in all the critical bonding processes in the coupled isomerization-cyclization); Salvia officinalis, Tanacetum vulgare [Croteau 1985b]

Natural substrates and products:
- (di)terpene synthases seem to mediate specific reaction outcomes, at least in part, by providing electrostatic effects to counteract those exerted by the diphosphate co-product. Role for the diphosphate anion co-product in the reaction catalyzed by monoterpene cyclases, such as bornyl diphosphate synthase; Salvia officinalis [Zhou 2011]
- geranyl diphosphate -> (+)-bornyl diphosphate; Salvia officinalis, Phyla dulcis, Lavandula angustifolia [O'Brien 2018, Hurd 2017, Despinasse 2017]
- geranyl diphosphate -> (+)-bornyl diphosphate (cyclization); Salvia officinalis [Zhou 2011, Schmiderer 2010]
- geranyl diphosphate -> (+)-bornyl diphosphate (product: the enzyme is involved in monoterpenoid cyclase catalysis, mechanism of this coupled isomerization-cyclization reaction, modeling, overview); Salvia officinalis [Karp 2007]
- Geranyl diphosphate -> ? (formation of bornyl diphosphate is the rate-limiting step in camphor biosynthesis even in immature leaf tissue); Salvia officinalis [Croteau 1981]

Substrates and products:
- hydroxyl dipole stabilization of the specific carbocation formed by initial cyclization, enabling deprotonation of this early intermediate, whereas the lack of such stabilization, i.e. in the presence of an aliphatic side chain leads to carbocation migration towards the pyrophosphate co-product, resulting in a more complex reaction. The 7-aza-7,8-dihydrolimonene analogue is clearly bound backwards to enable aza-diphosphate ion-pairing, indicating that this is the thermodynamically favored binding mode for such a carbocation. The diphosphate co-product is tightly bound and may serve as a general acid/base during terpene synthase reactions without becoming reattached itself. Consistent with such tight binding is the stereospecificity of bornyl diphosphate formation by BPS, which reattaches the bornyl cation to the same oxygen of the diphosphate involved in the original diphosphate ester bond of the GPP substrate, indicating that the diphosphate anion remains in a fixed orientation during the catalyzed reaction; Salvia officinalis [Zhou 2011]
- the C-terminal domain catalyzes the cyclization of geranyl diphosphate, orienting and stabilizing multiple reactive carbocation intermediates. The N-terminal domain has no clearly defined function, although its N-terminus caps the active site in the C-terminal domain during catalysis; Salvia officinalis [Whittington 2002]
- the reaction mechanism in BPPS involves the following steps: binding of geranyl diphospahte, metal-activated ionization to yield an allylic transoid carbocation, formation of (3R)-linalyl diphosphate, rotation around the C2-C3 bond and ionization to generate a cisoid allylic cation in the reactive conformation, cyclization to form a (4R)-R-terpinyl cation, further cyclization to yield (+)-2-bornyl cation, and reincorporation of the diphosphate by the (+)-2-bornyl carbocation, to yield the final product (+)-bornyl diphosphate in ca. 75% yield; Salvia officinalis [Weitman 2010]
- (+)-(3S)-Linalyl diphosphate -> (-)-(1S,4S)-Bornyl-diphosphate; Salvia officinalis, Tanacetum vulgare [Croteau 1986b]
- (-)-(3R)-Linalyl diphosphate -> (+)-(1R,4R)-Bornyl-diphosphate; Salvia officinalis [Croteau 1986b]
- geranyl diphosphate -> (+)-bornyl diphosphate; Salvia officinalis [Weitman 2010]
- geranyl diphosphate -> (+)-bornyl diphosphate (bornyl diphosphate synthase is an unusual example of a monoterpene synthase, because the diphosphate leaving group of the geranyl substrate is recaptured in the final product); Salvia officinalis [Karp 2007]
- Geranyl diphosphate -> (+)-Bornyl-diphosphate; Salvia officinalis, Conocephalum conicum [Lanznaster 1991, Wheeler 1990, Cane 1982, Croteau 1985b, Croteau 1985c, Adam 1998, Wise 1998]
- Geranyl diphosphate -> (+)-Bornyl-diphosphate (geranyl diphosphate is preferred over neryl diphosphate); Salvia officinalis [Croteau 1979]
- Geranyl diphosphate -> (+)-Bornyl-diphosphate (product: (+)-(1R,4R)-bornyl-diphosphate); Salvia officinalis [Croteau 1986b]
- Geranyl diphosphate -> (-)-Bornyl-diphosphate; Tanacetum vulgare [Croteau 1985a, Croteau 1985b, Croteau 1985c]
- Geranyl diphosphate -> (-)-Bornyl-diphosphate (product: (-)-(1S,4S)-bornyl-diphosphate); Tanacetum vulgare [Croteau 1986b]
- Neryl diphosphate -> (+)-Bornyl-diphosphate; Tanacetum vulgare [Croteau 1986b]
- Neryl diphosphate -> (+)-Bornyl-diphosphate (geranyl diphosphate is preferred over neryl diphosphate); Salvia officinalis [Croteau 1979]
- Neryl diphosphate -> (+)-Bornyl-diphosphate (product: (+)-(1R,4R)-bornyl diphosphate); Salvia officinalis [Croteau 1986b]

Metals and ions:
- Mg2+ (Km: 3.5 mM); Salvia officinalis [Croteau 1979]
- Mg2+ (required); Salvia officinalis, Phyla dulcis, Lavandula angustifolia [Croteau 1979, O'Brien 2018, Hurd 2017, Despinasse 2017]

Inhibitors (-):
- (3R)-homolinalyl diphosphate (i.e. 2,6-dimethyl-2-vinyl-5-heptenyl diphosphate); Salvia officinalis [Karp 2007]
- (3R,S)2-fluorolinalyl diphosphate; Salvia officinalis [Karp 2007]
- (3S)-homolinalyl diphosphate (i.e. 2,6-dimethyl-2-vinyl-5-heptenyl diphosphate); Salvia officinalis [Karp 2007]
- (E)-4-[2-Diazo-3-trifluoropropionyloxy]-3-methyl-2-buten-1-ol; Salvia officinalis [Wheeler 1990]
- 2,3-Dihydrogeranyl diphosphate; Salvia officinalis [Wheeler 1987]
- 2,3-Epoxygeranyl diphosphate; Salvia officinalis [Wheeler 1987]
- 2-Fluorogeranyl diphosphate; Salvia officinalis [Croteau 1986c, Wheeler 1987, Karp 2007]
- 2-fluorolinalyl diphosphate; Salvia officinalis [Croteau 1986c]
- 3-aza-2,3-dihydrogeranyl diphosphate (competitive inhibition, the aza-analog of the substrate is bound anomalously, perhaps as a consequence of the positive charge, bond distortion, or hydrogen bonding resulting from the N for C substitution, binding strutcure, overview); Salvia officinalis [Karp 2007]
- 6,7-dihydrogeranyl diphosphate; Salvia officinalis [Wheeler 1986, Wheeler 1987]
- 6,7-Epoxygeranyl diphosphate; Salvia officinalis [Wheeler 1987]
- 6-cyclopropylidene-(3E)-methyl-hex-2-en-1-yl diphosphate (about 50% inhibition at 0.01 mM for 20 min); Salvia officinalis, Tanacetum vulgare [Croteau 1993]
- diisopropylfluorophosphate; Salvia officinalis [Croteau 1979]
- Dimethyl-(4-methylcyclohex-3-en-1-yl)sulfonium iodide; Salvia officinalis [Wheeler 1990]
- Dimethyl-(4-methylcyclohex-3-en-1-yl)sulfonium iodide (potency of inhibition increases with increasing substrate concentration. A combination of sulfonium analog and 0.05 mM diphosphate provides synergistic inhibition); Salvia officinalis [Croteau 1986a]
- dimethylallyl diphosphate; Salvia officinalis [Wheeler 1987]
- diphosphate; Salvia officinalis [Wheeler 1990, Wheeler 1987]
- Diphosphoric acid; Salvia officinalis [Wheeler 1988]
- EDTA; Salvia officinalis [Wheeler 1988]
- Imidodiphosphonic acid; Salvia officinalis [Wheeler 1988]
- linalyl diphosphate (competitive inhibition, the enantioselective synthase readily distinguishes between (3R)- and (3S)-homolinalyl diphosphates, both of which were more effective inhibitors than is 3-azageranyl diphosphate, the fluorinated analogues prove to be the most potent competitive inhibitors); Salvia officinalis [Karp 2007]
- Methyl-(4-methylpent-3-en-1-yl)vinyl sulfonium perchlorate (potency of inhibition increases with increasing substrate concentration. A combination of sulfonium analog and 0.05 mM diphosphate provides synergistic inhibition); Salvia officinalis [Croteau 1986a]
- Methylenediphosphonic acid; Salvia officinalis [Wheeler 1988]
- p-hydroxymercuribenzoate; Salvia officinalis [Croteau 1979]
- Phosphonoformic acid; Salvia officinalis [Wheeler 1988]

Ki:
- 0.006 mM for 2-Fluorogeranyl diphosphate; Salvia officinalis [Karp 2007]
- 0.058 mM for (3R,S)2-fluorolinalyl diphosphate; Salvia officinalis [Karp 2007]
- 0.214 mM for (3R)-homolinalyl diphosphate; Salvia officinalis [Karp 2007]
- 1.2 mM for (3S)-homolinalyl diphosphate; Salvia officinalis [Karp 2007]

KM:
- 0.0007 mM for (-)-(3R)-linalyl diphosphate; Salvia officinalis [Croteau 1986b]
- 0.0011 mM for geranyl diphosphate; Salvia officinalis [Croteau 1986b, Croteau 1986c]
- 0.0014 mM for geranyl diphosphate; Salvia officinalis [Croteau 1979]
- 0.0023 mM for geranyl diphosphate; Tanacetum vulgare [Croteau 1986b]
- 0.0032 mM for (+)-(3S)-linalyl diphosphate; Salvia officinalis [Croteau 1986b]
- 0.0037 mM for neryl diphosphate; Tanacetum vulgare [Croteau 1986b]
- 0.007 mM for (+)-(3S)-linalyl diphosphate; Tanacetum vulgare [Croteau 1986b]
- 0.0121 mM for neryl diphosphate; Salvia officinalis [Croteau 1986b]
- 0.018 mM for neryl diphosphate; Salvia officinalis [Croteau 1979]

Function:
- metabolism (bornyl diphosphate synthase is responsible for the first step in camphor biosynthesis producing bornyl diphosphate, which is subsequently hydrolyzed to borneol and then oxidized to camphor, pathway overview); Salvia officinalis [Schmiderer 2010]
- physiological function (the enzyme is mainly responsible of in vivo biosynthesis of borneol/camphor in fine lavender); Lavandula angustifolia [Despinasse 2017]

Expression:
- up-regulated (the enzyme is induced by gibberellic acids I and II in leaves, especially in young leaves); Salvia officinalis [Schmiderer 2010]

Source tissue:
- leaf; Salvia officinalis, Tanacetum vulgare [Croteau 1993]
- leaf (epidermal gland); Salvia officinalis [Lanznaster 1991]
- leaf (epidermis); Salvia officinalis, Tanacetum vulgare [Croteau 1986b]
- leaf (especially in young leaves, expression pattern analysis, overview); Salvia officinalis [Schmiderer 2010]
- leaf (expending leaves from 4- to 6-week-old plants); Salvia officinalis, Tanacetum vulgare [Gershenzon 1987]
- leaf (the second leaf pair to emerge beyond the cotyledon from 21-day-old plants); Tanacetum vulgare [Croteau 1985a]
- leaf (unfurled leaves from the shoot apex); Salvia officinalis [Croteau 1979]
- leaf rapidly expanding leaves from the shoot apex; Salvia officinalis [Wheeler 1986]

Variants:
- the recombinant enzyme is similarly truncated at E50 to provide a pseudomature form devoid of the plastid transit peptide; Salvia officinalis [Karp 2007]

Subunits:
- analysis of tertiary crystal structures of bornyl diphosphate synthase, the aza moiety is ion-paired with the diphosphate, whose position is essentially invariant; Salvia officinalis [Zhou 2011]
- dimer (each monomer contains two alpha-helical domains); Salvia officinalis [Whittington 2002]
- homodimer; Lavandula angustifolia [Despinasse 2017]

Molecular weight:
- 95000 Da (gel filtration); Salvia officinalis [Croteau 1979]

pH optimum:
- 6.2 (geranyl diphosphate and neryl diphosphate, the maximal activity with geranyl diphosphate is about 5times higher than with neryl diphosphate); Salvia officinalis [Croteau 1979]
- 6.5-7 (the optimum pH for the recombinant enzyme is between 6.5 and 7.0 with a dramatic loss of enzymatic activity when the pH raises up to 7.5); Lavandula angustifolia [Despinasse 2017]

pH range:
- 5.7-6.7 (pH 5.7: about 40% of maximal activity, pH 6.7: about 35% of maximal activity, geranyl diphosphate); Salvia officinalis [Croteau 1979]

Crystal structure:
- analysis of tertiary crystal structures of bornyl diphosphate synthase complexed with diphosphate and/or aza-analogs, mimicking various carbocations of the BPS catalyzed reaction; Salvia officinalis [Zhou 2011]
- hanging-drop vapor-diffusion method, structure of complexes with aza analogues of substrate and carbocation intermediates, as well as complexes with diphosphate and bornyl diphosphate, determined at 2.0 A resolution; Salvia officinalis [Whittington 2002]

Cloning:
- expressed in Escherichia coli Rosetta(DE3) cells; Lavandula angustifolia [Despinasse 2017]
- expression in Escherichia coli; Salvia officinalis [Wise 1998, Karp 2007]

Purification:
- dye-ligand and immobilized metal ion interaction chromatography; Salvia officinalis [Lanznaster 1991]
- mechanized techniques for the selective extraction of enzymes from plant epidermal glands; Salvia officinalis [Gershenzon 1987]
- partial; Salvia officinalis [Croteau 1979]
- recombinant enzyme from Escherichia coli; Salvia officinalis [Karp 2007]

Names used:
- (+)-bornyl diphosphate synthase; Salvia officinalis [Karp 2007, Weitman 2010, Schmiderer 2010]
- (di)terpene synthase; Salvia officinalis [Zhou 2011]
- bornyl diphosphate synthase; Salvia officinalis, Phyla dulcis, Lavandula angustifolia [O'Brien 2018, Hurd 2017, Despinasse 2017]
- BPPS; Salvia officinalis, Phyla dulcis, Lavandula angustifolia [Weitman 2010, Hurd 2017, Despinasse 2017]
- BPS; Salvia officinalis [Zhou 2011]
- TPS3; Phyla dulcis [Hurd 2017]

References:
[Lanznaster 1991] Lanznaster, N.; Croteau, R. Dye-ligand immobilized metal ion interaction chromatography for the purification of enzymes of prenyl pyrophosphate metabolism (1991), Protein Expr. Purif., 2, 69-74.
[Wheeler 1990] Wheeler, C.J.; Mihaliak, C.A.; Croteau, R. Uncompetitive inhibition of monoterpene cyclases by an analog of the substrate geranyl pyrophosphate and inhibition of monoterpene biosynthesis in vivo by an analog of geraniol (1990), Arch. Biochem. Biophys., 279, 303-210.
[Cane 1982] Cane, D.E.; Saito, A.; Croteau, R.; Shaskus, J.; Felton, M. Enzymatic cyclization of geranyl pyrophosphate to bornyl pyrophosphate. Role of the pyrophosphate moiety (1982), J. Am. Chem. Soc., 104, 5831-5833.
[Croteau 1985a] Croteau, R.; Shaskus, J. Biosynthesis of monoterpenes: demonstration of a geranyl pyrophosphate:(-)-bornyl pyrophosphate cyclase in soluble enzyme preparations from tansy (Tanacetum vulgare) (1985), Arch. Biochem. Biophys., 236, 535-543.
[Croteau 1985b] Croteau, R.B.; Shaskus, J.J.; Renstrom, B.; Felton, N.M.; Cane, D.E.; Saito, A.; Chang, C. Mechanism of the pyrophosphate migration in the enzymatic cyclization of geranyl and linalyl pyrophosphate to (+)- and (-)-bornyl pyrophosphate (1985), Biochemistry, 24, 7077-7085.
[Croteau 1979] Croteau, R.; Karp, F. Biosynthesis of monoterpenes: preliminary characterization of bornyl pyrophosphate synthetase from sage (Salvia officinalis) and demonstration that geranyl pyrophosphate is the preferred substrate for cyclization (1979), Arch. Biochem. Biophys., 198, 512-522.
[Croteau 1993] Croteau, R.; Alonso, W.R.; Koepp, A.E.; Shim, J.H.; Cane, D.E. Irreversible inactivation of monoterpene cyclases by a mechanism-based inhibitor (1993), Arch. Biochem. Biophys., 307, 397-404.
[Croteau 1981] Croteau, R.; Felton, M.; Karp, F.; Kjonaas, R. Relationship of camphor biosynthesis to leaf development in sage (Salvia officinalis) (1981), Plant Physiol., 67, 820-824.
[Croteau 1985c] Croteau, R.; Felton, N.M.; Wheeler, C.J. Stereochemistry at C-1 of geranyl pyrophosphate and neryl pyrophosphate in the cyclization to (+)- and (-)-bornyl pyrophosphate (1985), J. Biol. Chem., 260, 5956-5962.
[Wheeler 1986] Wheeler, C.J.; Croteau, R. Monoterpene cyclases: use of the noncyclizable substrate analog 6,7-dihydrogeranyl pyrophosphate to uncouple the isomerization step of the coupled isomerization-cyclization reaction (1986), Arch. Biochem. Biophys., 246, 733-742.
[Croteau 1986a] Croteau, R.; Wheeler, C.J.; Aksela, R.; Oehlschlager, A.C. Inhibition of monoterpene cyclases by sulfonium analogs of presumptive carbocationic intermediates of the cyclization reaction (1986), J. Biol. Chem., 261, 7257-7263.
[Croteau 1986b] Croteau, R.; Satterwhite, D.M.; Cane, D.E.; Chang, C.C. Biosynthesis of monoterpenes. Enantioselectivity in the enzymatic cyclization of (+)- and (-)-linalyl pyrophosphate to (+)- and (-)-bornyl pyrophosphate (1986), J. Biol. Chem., 261, 13438-13445.
[Croteau 1986c] Croteau, R. Evidence for the ionization steps in monoterpene cyclization reactions using 2-fluorogeranyl and 2-fluorolinalyl pyrophosphates as substrates (1986), Arch. Biochem. Biophys., 251, 777-782.
[Wheeler 1987] Wheeler, C.J.; Croteau, R. Monoterpene cyclases. Stereoelectronic requirements for substrate binding and ionization (1987), J. Biol. Chem., 262, 8213-8219.
[Gershenzon 1987] Gershenzon, J.; Duffy, M.A.; Karp, F.; Croteau, R. Mechanized techniques for the selective extraction of enzymes from plant epidermal glands (1987), Anal. Biochem., 163, 159-164.
[Adam 1998] Adam, K.P.; Croteau, R. Monoterpene biosynthesis in the liverwort Conocephalum conicum: demonstration of sabinene synthase and bornyl diphosphate synthase (1998), Phytochemistry, 49, 475-480.
[Wheeler 1988] Wheeler, C.J.; Croteau, R. Monoterpene cyclases: physicochemical features required for pyrophosphate binding determined from inhibition by structural analogs (1988), Arch. Biochem. Biophys., 260, 250-256.
[Wise 1998] Wise, M.L.; Savage, T.J.; Katahira, E.; Croteau, R. Monoterpene synthases from common sage (Salvia officinalis). cDNA isolation, characterization, and functional expression of (+)-sabinene synthase, 1,8-cineole synthase, and (+)-bornyl diphosphate synthase (1998), J. Biol. Chem., 273, 14891-14899.
[Whittington 2002] Whittington, D.A.; Wise, M.L.; Urbansky, M.; Coates, R.M.; Croteau, R.B.; Christianson, D.W. Bornyl diphosphate synthase: structure and strategy for carbocation manipulation by a terpenoid cyclase (2002), Proc. Natl. Acad. Sci. USA, 99, 15375-15380.
[Karp 2007] Karp, F.; Zhao, Y.; Santhamma, B.; Assink, B.; Coates, R.M.; Croteau, R.B. Inhibition of monoterpene cyclases by inert analogues of geranyl diphosphate and linalyl diphosphate (2007), Arch. Biochem. Biophys., 468, 140-146.
[Weitman 2010] Weitman, M.; Major, D.T. Challenges posed to bornyl diphosphate synthase: diverging reaction mechanisms in monoterpenes (2010), J. Am. Chem. Soc., 132, 6349-6360.
[Zhou 2011] Zhou, K.; Peters, R.J. Electrostatic effects on (di)terpene synthase product outcome (2011), Chem. Commun. (Camb. ), 47, 4074-4080.
[Schmiderer 2010] Schmiderer, C.; Grausgruber-Groeger, S.; Grassi, P.; Steinborn, R.; Novak, J. Influence of gibberellin and daminozide on the expression of terpene synthases and on monoterpenes in common sage (Salvia officinalis) (2010), J. Plant Physiol., 167, 779-786.
[O'Brien 2018] O'Brien, T.; Bertolani, S.; Zhang, Y.; Siegel, J.; Tantillo, D. Predicting productive binding modes for substrates and carbocation intermediates in terpene synthases - bornyl diphosphate synthase as a representative case (2018), ACS Catal., 8, 3322-3330 .
[Hurd 2017] Hurd, M.C.; Kwon, M.; Ro, D.K. Functional identification of a Lippia dulcis bornyl diphosphate synthase that contains a duplicated, inhibitory arginine-rich motif (2017), Biochem. Biophys. Res. Commun., 490, 963-968 .
[Despinasse 2017] Despinasse, Y.; Fiorucci, S.; Antonczak, S.; Moja, S.; Bony, A.; Nicole, F.; Baudino, S.; Magnard, J.L.; Jullien, F. Bornyl-diphosphate synthase from Lavandula angustifolia A major monoterpene synthase involved in essential oil quality (2017), Phytochemistry, 137, 24-33 .